MNXR117663: reaction in the MetaNetX namespace

Reaction: a thiocarboxylated-[ThiS sulfur-carrier protein] + an [L-cysteine desulfurase]-L-cysteine + AMP + Acceptor = an [L-cysteine desulfurase]-S-sulfanyl-L-cysteine + a reduced two electron carrier + a carboxy-adenylated-[ThiS sulfur-carrier protein]
Not balanced or not checked.
Compounds:
- a thiocarboxylated-[ThiS sulfur-carrier protein] (MNXM1134874; metacycM:ThiS-CoASH-proteins), C4H6N2O2S*, charge -1, SMILES [*]NCC(=O)NCC(=O)[S-]
- an [L-cysteine desulfurase]-L-cysteine (MNXM146528; metacycM:Cysteine-Desulfurase-L-cysteine), C3H5NOS*2, charge 0, SMILES [*]N[C@@H](CS)C([*])=O
- AMP (MNXM728294; chebi:456215), C10H12N5O7P, charge -2, SMILES NC1=NC=NC2=C1N=CN2[C@@H]1O[C@H](COP(=O)([O-])[O-])[C@@H](O)[C@H]1O
- Acceptor (MNXM8975; keggC:C00028)
- an [L-cysteine desulfurase]-S-sulfanyl-L-cysteine (MNXM146527; metacycM:L-Cysteine-Desulfurase-persulfide), C3H5NOS2*2, charge 0, SMILES [*]N[C@@H](CSS)C([*])=O
- a reduced two electron carrier (MNXM36; metacycM:Donor-H2), H4*, charge 0, SMILES [H][*]([H])([H])[H]
- a carboxy-adenylated-[ThiS sulfur-carrier protein] (MNXM8251; metacycM:Adenylated-ThiS-Proteins), C14H18N7O9P*, charge -1, SMILES [*]NCC(=O)NCC(=O)OP(=O)([O-])OC[C@H]1O[C@@H](N2C=NC3=C2N=CN=C3N)[C@H](O)[C@@H]1O

The same reaction in each source database:
- MetaCyc RXN-12621: an [L-cysteine desulfurase]-S-sulfanyl-L-cysteine + a carboxy-adenylated-[ThiS sulfur-carrier protein] + a reduced two electron carrier => a thiocarboxylated-[ThiS sulfur-carrier protein] + an [L-cysteine desulfurase]-L-cysteine + AMP + an oxidized electron carrier + 2 H+
